Target: ESYT2
Organism: Homo sapiens
Identifier: A0FGR8
Protein name: Extended synaptotagmin-2

Regulation collected from pathway and interaction resources:
AR (Androgen receptor) regulates transcription of ESYT2 [HTRIdb; PMID 20610535]
FOXP3 (Forkhead box protein P3) regulates transcription of ESYT2 [HTRIdb; PMID 20554955]
Binding partners, no direction known: ESYT1 [HINT, IntAct; PMID 22119785, 23791178, 27065097, 35271311]; ESYT2 [HINT, IntAct; PMID 23791178, 24373768, 24847877]; ESYT3 [HINT, IntAct; PMID 23791178, 27065097]

Intercellular roles and location: intracellular, plasma membrane, transmembrane, transmembrane predicted